Curated chemical-gene interactions, Comparative Toxicogenomics Database
Organism: organism not stated

The compound results in increased localization of protein:
- FOXO1 (PMID 15788402)

The compound results in decreased activity of protein:
- XPO1 (PMID 14504288)

Interactions in context:
- acteoside inhibits the reaction [the compound inhibits the reaction [TGFA protein results in decreased secretion of CCL2 protein]] (PMID 21967610)
- the compound inhibits the reaction [TGFA protein results in decreased secretion of CCL2 protein] (PMID 21967610)
- Quercetin inhibits the reaction [the compound inhibits the reaction [TGFA protein results in decreased secretion of CCL2 protein]] (PMID 21967610)
- Resveratrol inhibits the reaction [the compound inhibits the reaction [TGFA protein results in decreased secretion of CCL2 protein]] (PMID 21967610)
- Rutin inhibits the reaction [the compound inhibits the reaction [TGFA protein results in decreased secretion of CCL2 protein]] (PMID 21967610)
- acteoside inhibits the reaction [the compound promotes the reaction [TGFA protein results in increased secretion of CXCL8 protein]] (PMID 21967610)
- the compound promotes the reaction [TGFA protein results in increased secretion of CXCL8 protein] (PMID 21967610)
- Quercetin inhibits the reaction [the compound promotes the reaction [TGFA protein results in increased secretion of CXCL8 protein]] (PMID 21967610)
- Resveratrol inhibits the reaction [the compound promotes the reaction [TGFA protein results in increased secretion of CXCL8 protein]] (PMID 21967610)
- Rutin inhibits the reaction [the compound promotes the reaction [TGFA protein results in increased secretion of CXCL8 protein]] (PMID 21967610)
- [the compound co-treated with TGFA protein co-treated with acteoside] affects the localization of EGFR protein modified form (PMID 21967610)
- [the compound co-treated with TGFA protein co-treated with polydatin] affects the localization of EGFR protein modified form (PMID 21967610)
- [the compound co-treated with TGFA protein co-treated with Quercetin] affects the localization of EGFR protein (PMID 21967610)
- [the compound co-treated with TGFA protein co-treated with Quercetin] affects the localization of EGFR protein modified form (PMID 21967610)
- [the compound co-treated with TGFA protein co-treated with Resveratrol] affects the localization of EGFR protein modified form (PMID 21967610)
- [the compound co-treated with TGFA protein co-treated with Rutin] affects the localization of EGFR protein modified form (PMID 21967610)
- the compound promotes the reaction [TGFA protein affects the localization of EGFR protein] (PMID 21967610)

Effects on cell and tissue processes:
- [the compound results in decreased activity of XPO1 protein] which affects negative regulation of protein export from nucleus (PMID 23523789)

Compound: leptomycin B (MeSH C038753)
